A KEGG ortholog group

Functional classification
KEGG Orthology (KO) > Brite Hierarchies > Protein families: genetic information processing > Membrane trafficking
Membrane trafficking > Autophagy > Other autophagy associated proteins > Others

The ortholog described above: WD repeat and FYVE domain-containing protein 1
KEGG ortholog K23299
Symbol: WDFY1

Genes in model organisms
Homo sapiens (human): WDFY1
Mus musculus (house mouse): Wdfy1
Rattus norvegicus (rat): Wdfy1
Danio rerio (zebrafish): wdfy1

References
Ridley SH et al. FENS-1 and DFCP1 are FYVE domain-containing proteins with distinct functions in the endosomal and Golgi compartments. J Cell Sci 114:3991-4000 (2001) PMID:11739631
